# L-cysteine hydrogen-sulfide-lyase (adding HCN)
KEGG reaction R03524

Equation
L-Cysteine + Hydrogen cyanide <=> Hydrogen sulfide + 3-Cyano-L-alanine

Compounds
- L-Cysteine (C00097, C3H7NO2S)
- Hydrogen sulfide (C00283, H2S)
- Hydrogen cyanide (C01326, CHN)
- 3-Cyano-L-alanine (C02512, C4H6N2O2)

Substrate-product pairs
- L-Cysteine / 3-Cyano-L-alanine (RC00793)
- L-Cysteine / Hydrogen sulfide (RC02814)

Pathways
- Cyanoamino acid metabolism (map00460)
- Metabolic pathways (map01100)
- Biosynthesis of secondary metabolites (map01110)

Enzymes
- L-3-cyanoalanine synthase (EC 4.4.1.9)

Orthologs
- L-3-cyanoalanine synthase/ cysteine synthase (ATCYSC1, K13034): Arabidopsis CYSC1

Cross-references
- RHEA: 17824
